MNXR112419: R08928

Reaction: dTDP-2,6-dideoxy-D-kanosamine = dTDP-3-oxo-2,6-dideoxy-D-glucose
Not balanced or not checked.
Compounds:
- dTDP-2,6-dideoxy-D-kanosamine (MNXM11445; chebi:81459), C16H27N3O13P2, charge 0, SMILES CC1=CN([C@H]2C[C@H](O)[C@@H](COP(=O)(O)OP(=O)(O)O[C@@H]3C[C@@H](N)[C@H](O)[C@@H](C)O3)O2)C(=O)NC1=O
- dTDP-3-oxo-2,6-dideoxy-D-glucose (MNXM11450; chebi:81458), C16H24N2O14P2, charge 0, SMILES CC1=CN([C@H]2C[C@H](O)[C@@H](COP(=O)(O)OP(=O)(O)O[C@@H]3CC(=O)[C@H](O)[C@@H](C)O3)O2)C(=O)NC1=O

The same reaction in each source database:
- KEGG R08928: dTDP-3-oxo-2,6-dideoxy-D-glucose <=> dTDP-2,6-dideoxy-D-kanosamine
- ModelSEED rxn15869 (R08928): dTDP-3-oxo-2,6-dideoxy-D-glucose = dTDP-2,6-dideoxy-D-kanosamine
